Hsd17b7, hydroxysteroid (17-beta) dehydrogenase 7 (Rattus norvegicus)

Lipid-related gene in the LIPID MAPS Proteome Database (LMP012606). Gene ID 29540. UniProt Q62904.

Alternate names: 3-keto-steroid reductase; PRAP; 17-beta-HSD 7; PRL receptor-associated protein; estradiol 17-beta-dehydrogenase 7; 17-beta-hydroxysteroid dehydrogenase 7; hydroxysteroid dehydrogenase 17 beta, type 7;
Map Location: 13q24
EC Number: 1.1.1.270
Summary: a phosphoprotein that associates with the short form of the prolactin receptor [RGD, Feb 2006]
Catalytic Activity: 17-beta-estradiol + NAD(P)(+) = estrone + NAD(P)H.
Catalytic Activity: A 3-beta-hydroxysteroid + NADP(+) = a 3- oxosteroid + NADPH.
Function: Responsible for the reduction of the keto group on the C-3 of sterols.
Pathway: Steroid biosynthesis; estrogen biosynthesis.
Pathway: Steroid biosynthesis; zymosterol biosynthesis; zymosterol from lanosterol: step 5/6.
Ptm: Phosphorylated.
Similarity: Belongs to the short-chain dehydrogenases/reductases (SDR) family. ERG27 subfamily
Subcellular Location: Cell membrane; Single-pass membrane protein.
Subunit: Binds to the short form of prolactin receptor.
Tissue Specificity: Most abundant in ovaries of pregnant animals.
KEGG pathways: Cholesterol biosynthesis, squalene 2,3-epoxide => cholesterol; Metabolic pathways; Ovarian steroidogenesis; Steroid biosynthesis; Steroid hormone biosynthesis
Reactome pathways: Cholesterol biosynthesis; Metabolism; Metabolism of lipids and lipoproteins
GO function: 3-keto sterol reductase activity (IEA); estradiol 17-beta-dehydrogenase activity (IEA); prolactin receptor binding (IMP)
GO process: cholesterol biosynthetic process (IEA); estrogen biosynthetic process (IEA)
GO component: endoplasmic reticulum (IEA); integral component of membrane (IEA); plasma membrane (IEA)
Domains: Glucose/ribitol dehydrogenase; NAD(P)-binding domain; Short-chain dehydrogenase/reductase SDR